A tailoring enzyme of natural product biosynthesis.

Organism: Penicillium roqueforti (strain FM164)
Cofactors: Heme

Reaction 1: hydroxylation, monooxygenation. Hydroxylation of an intermediate from the biosynthesis of Annullatin D.
  CCCCCc1cccc(O)c1CO => CCCC[C@H](O)c1cccc(O)c1CO
  reaction SMARTS: [#6:1]1:[#6:2](-[#8:7]):[#6:3](-[#6:8]-[#8:9]):[#6:4](-[#6:10]-[#6:11]-[#6:12]-[#6:13]-[#6:14]):[#6:5]:[#6:6]:1>>[#6:1]1:[#6:2](-[#8:7]):[#6:3](-[#6:8]-[#8:9]):[#6:4](-[#6@@:10](\[#8])-[#6:11]-[#6:12]-[#6:13]-[#6:14]):[#6:5]:[#6:6]:1
  evidence: Knock-out studies; doi:10.1021/acs.orglett.2c02438

References: doi:10.1021/acs.orglett.2c02438

The enzyme is AnuE, Cytochrome P450 (MITE MITE0000293; uniprot W6QJR1, genpept CDM34454.1).